PARP8 (poly (ADP-ribose) polymerase family, member 8)
Signalling relations curated in SPIKE. Organism: Homo sapiens.

- Upstream: ATM regulates (effect not stated) PARP8 by phosphorylation [Matsuoka 2007, PMID 17525332]